Organism: Aliivibrio salmonicida (strain LFI1238) (Vibrio salmonicida (strain LFI1238))

Sub-pathway: chorismate from D-erythrose 4-phosphate and phosphoenolpyruvate
Step 2 of 7: 3-dehydroquinate synthase, gene aroB (VSAL_I2723), UniProt B6EM44, EC 4.2.3.4
  7-phospho-2-dehydro-3-deoxy-D-arabino-heptonate = 3-dehydroquinate + phosphate [RHEA:21968]
  Cofactors: Co(2+), Zn(2+), NAD(+)
  Location: Cytoplasm
  Function: Catalyzes the conversion of 3-deoxy-D-arabino-heptulosonate 7-phosphate (DAHP) to dehydroquinate (DHQ).
  Evidence for the pathway: by sequence model
Step 3 of 7: 3-dehydroquinate dehydratase, gene aroQ (VSAL_I2834), UniProt B6ENA0, EC 4.2.1.10
  3-dehydroquinate = 3-dehydroshikimate + H2O [RHEA:21096]
  Evidence for the pathway: by sequence model
Step 4 of 7: Shikimate dehydrogenase (NADP(+)), gene aroE (VSAL_I0083), UniProt B6EP29, EC 1.1.1.25
  shikimate + NADP(+) = 3-dehydroshikimate + NADPH + H(+) [RHEA:17737]
  Evidence for the pathway: by sequence model
Step 5 of 7: Shikimate kinase, gene aroK (VSAL_I2722), UniProt B6EM43, EC 2.7.1.71
  shikimate + ATP = 3-phosphoshikimate + ADP + H(+) [RHEA:13121]
  Cofactors: Mg(2+)
  Location: Cytoplasm
  Function: Catalyzes the specific phosphorylation of the 3-hydroxyl group of shikimic acid using ATP as a cosubstrate.
  Evidence for the pathway: by sequence model
Step 6 of 7: 3-phosphoshikimate 1-carboxyvinyltransferase, gene aroA (VSAL_I2218), UniProt B6EIX8, EC 2.5.1.19
  3-phosphoshikimate + phosphoenolpyruvate => 5-O-(1-carboxyvinyl)-3-phosphoshikimate + phosphate [RHEA:21256]
  Location: Cytoplasm
  Evidence for the pathway: by sequence model

Pathway: chorismate biosynthesis (metabolic intermediate biosynthesis) in Aliivibrio salmonicida (strain LFI1238) (Vibrio salmonicida (strain LFI1238)).
